mmu-miR-883b-5p
Mus musculus, miRTarBase

Content: experimentally tested microRNA to target interactions; genes are those of the organism named

Weak evidence from HITS-CLIP, PMID 19536157 (1):
Ryr2

Weak evidence from HITS-CLIP, PMID 21258322 (5):
- Cd93 (CD93 antigen)
- Iigp1c (interferon inducible GTPase 1C)
- Lars2 (leucyl-tRNA synthetase, mitochondrial)
- Orc4 (origin recognition complex, subunit 4)
- Rbm8a (RNA binding motif protein 8a)

Weak evidence from HITS-CLIP, PMID 23142080 (2):
Asph Ywhag

Weak evidence from HITS-CLIP, PMID 25083871 (5):
- Ankra2 (ankyrin repeat family A member 2)
- Bach2 (BTB and CNC homology, basic leucine zipper transcription factor 2)
- Mdga2 (MAM domain containing glycosylphosphatidylinositol anchor 2)
- Ppp2r2c (protein phosphatase 2, regulatory subunit B, gamma)
- Scn2a (sodium channel, voltage-gated, type II, alpha)
